A KEGG ortholog group

This ortholog is small nuclear ribonucleoprotein.
KEGG ortholog K04796
Symbol: RUXX
